Methane metabolism

Organism: Saccharomyces cerevisiae S288C
Source: YMDB

Reactions of these enzymes among the pathway's metabolites
1. ADP + phosphate + hydron <=> water + hydron + Adenosine triphosphate; enzyme: ATP synthase subunit beta, mitochondrial (ATP2)
2. Dihydroxyacetone + Adenosine triphosphate => Dihydroxyacetone phosphate + hydron + ADP; enzyme: Dihydroxyacetone kinase 1 (DAK1)
3. Adenosine triphosphate + Acetic acid + Coenzyme A => Adenosine monophosphate + Pyrophosphate + Acetyl-CoA; enzyme: Acetyl-coenzyme A synthetase 1 (ACS1)
4. DL-O-Phosphoserine + water => phosphate + L-Serine; enzyme: Phosphoserine phosphatase (SER2)
5. L-Serine + 5,6,7,8-Tetrahydrofolic acid <=> Glycine + water + 5,10-Methylene-THF; enzyme: Serine hydroxymethyltransferase, mitochondrial (SHM1)
6. L-Serine + Tetrahydrofolic acid => water + Glycine + 5,10-Methylene-THF; enzyme: Serine hydroxymethyltransferase, mitochondrial (SHM1)
7. O-Phospho-L-serine + water => L-Serine + phosphate; enzyme: Phosphoserine phosphatase (SER2)
8. 2-phospho-D-glyceric acid <=> Phosphoenolpyruvic acid + water; enzyme: Enolase 2 (ENO2)
9. 2-phospho-D-glyceric acid <=> 3-phospho-D-glyceric acid; enzyme: Phosphoglycerate mutase 1 (GPM1)

Proteins
Serine hydroxymethyltransferase, cytosolic (SHM2, YLR058C, P37291); Serine hydroxymethyltransferase, mitochondrial (SHM1, YBR263W, P37292); Dihydroxyacetone kinase 2 (DAK2, YFL053W, P43550); Dihydroxyacetone kinase 1 (DAK1, YML070W, P54838); S-(hydroxymethyl)glutathione dehydrogenase (SFA1, YDL168W, P32771); Acetyl-coenzyme A synthetase 1 (ACS1, YAL054C, Q01574); Acetyl-coenzyme A synthetase 2 (ACS2, YLR153C, P52910); D-3-phosphoglycerate dehydrogenase 2 (SER33, YIL074C, P40510); Phosphoserine aminotransferase (SER1, YOR184W, P33330); 6-phosphofructokinase subunit alpha (PFK1, YGR240C, P16861); 6-phosphofructokinase subunit beta (PFK2, YMR205C, P16862); Fructose-1,6-bisphosphatase (FBP1, YLR377C, P09201); Fructose-bisphosphate aldolase (FBA1, YKL060C, P14540); V-type proton ATPase catalytic subunit A (TFP1, YDL185W, P17255); ATP synthase subunit beta, mitochondrial (ATP2, YJR121W, P00830); Malate dehydrogenase, cytoplasmic (MDH2, YOL126C, P22133); Formate dehydrogenase 1 (FDH1, YOR388C, Q08911); Malate dehydrogenase, peroxisomal (MDH3, YDL078C, P32419); Putative formate dehydrogenase 2 (FDH2, YPL275W, P0CF35); Phosphoserine phosphatase (SER2, YGR208W, P42941); S-formylglutathione hydrolase (YJL068C, P40363); Methylenetetrahydrofolate reductase 1 (MET12, YPL023C, P46151); Enolase-related protein 1/2 (ERR1, YOR393W, Q12007); Enolase-related protein 3 (ERR3, YMR323W, P42222); Enolase 1 (ENO1, YGR254W, P00924); Enolase 2 (ENO2, YHR174W, P00925); Phosphoglycerate mutase 1 (GPM1, YKL152C, P00950); Putative phosphoglycerate mutase DET1 (DET1, YDR051C, Q99288); Probable phosphoglycerate mutase YOR283W (YOR283W, Q12040); Phosphoglycerate mutase 3 (GPM3, YOL056W, Q12326); Phosphoglycerate mutase 2 (GPM2, YDL021W, Q12008); Catalase T (CTT1, YGR088W, P06115); Peroxisomal catalase A (CTA1, YDR256C, P15202); D-3-phosphoglycerate dehydrogenase 1 (SER3, YER081W, P40054); Malate dehydrogenase, mitochondrial (MDH1, YKL085W, P17505); Methylenetetrahydrofolate reductase 2 (MET13, YGL125W, P53128)

Metabolites
Glycine; Dihydroxyacetone; Sodium; Glyoxylic acid; Acetic acid; DL-O-Phosphoserine; Adenosine triphosphate; L-Serine; D-Glyceraldehyde 3-phosphate; Tetrahydrofolic acid; 4-Hydroxyphenylpyruvic acid; 5-Amino-6-ribitylamino uracil; S-(Hydroxymethyl)glutathione; Pyruvic acid; Oxalacetic acid; 5-Methyltetrahydrofolic acid; 5,10-Methylene-THF; Phosphoenolpyruvic acid; (S)-Malic acid; Acetyl-CoA; S-Formylglutathione; Formaldehyde; Dihydroxyacetone phosphate; Xylulose 5-phosphate; Formic acid; Phosphohydroxypyruvic acid; 5,6,7,8-Tetrahydrofolic acid; 2-phospho-D-glyceric acid; D-fructose 1,6-bisphosphate; 3-phospho-D-glyceric acid; O-Phospho-L-serine; 5-Amino-6-(D-ribitylamino)uracil; (6R)-5,10-methylenetetrahydrofolic acid; hydron; Carbon dioxide; ADP; D-ribulose 5-phosphate; (4-hydroxyphenyl)pyruvic acid; 2-phospho-d-glycerate; acetate; formate; Glyoxylate; phosphoenolpyruvate; pyruvate; 3-(4-hydroxyphenyl)pyruvate; Cyclopentyl methanol